One subsystem of iMM904, a genome-scale metabolic model of Saccharomyces cerevisiae S288C: 28 reactions.

1. Acetyl CoA transport  nuclear
   Acetyl-CoA [cytosol] <-> Acetyl-CoA [nucleus]

2. 2 oxoglutarate nuclear transport via proton symport
   2-Oxoglutarate [cytosol] + H+ [cytosol] <-> 2-Oxoglutarate [nucleus] + H+ [nucleus]

3. AMP transport via diffusion  cytosol to nucleus
   AMP [nucleus] <-> AMP [cytosol]

4. N carbomoyl L aspartate transport  diffusion
   N-Carbamoyl-L-aspartate [nucleus] <-> N-Carbamoyl-L-aspartate [cytosol]

5. Carbamoyl phosphate nuclear transport via diffusion
   Carbamoyl phosphate [cytosol] <-> Carbamoyl phosphate [nucleus]

6. CDP nuclear transport
   CDP [cytosol] <-> CDP [nucleus]

7. CO2 nuclear transport via diffusion
   CO2 [nucleus] <-> CO2 [cytosol]

8. Coenzyme A transport  nuclear
   CoA [cytosol] <-> CoA [nucleus]

9. DGDP nuclear transport
   DGDP [cytosol] <-> DGDP [nucleus]

10. DADP nuclear transport
   DADP [cytosol] <-> DADP [nucleus]

11. DCDP nuclear transport
   DCDP [cytosol] <-> DCDP [nucleus]

12. DUMP nuclear transport
   DUMP [cytosol] <-> DUMP [nucleus]

13. Glutamate nuclear transport via proton symport
   L-Glutamate [cytosol] + H+ [cytosol] <-> L-Glutamate [nucleus] + H+ [nucleus]

14. GDP nuclear transport
   GDP [cytosol] <-> GDP [nucleus]

15. Glutamine nuclear transport via proton symport
   L-Glutamine [cytosol] + H+ [cytosol] <-> L-Glutamine [nucleus] + H+ [nucleus]

16. Hydrogen peroxide nuclear transport
   Hydrogen peroxide [cytosol] <-> Hydrogen peroxide [nucleus]

17. H2O transport  nuclear
   H2O [nucleus] <-> H2O [cytosol]

18. Bicarbonate nuclear transport via diffusion
   Bicarbonate [cytosol] <-> Bicarbonate [nucleus]

19. 1D myo Inositol 1 4 5 trisphosphate nuclear transport via diffusion
   1D myo Inositol 1 4 5 trisphosphate [cytosol] <-> 1D myo Inositol 1 4 5 trisphosphate [nucleus]

20. Inositol hexakisphosphate nuclear transport  diffusion
   Myo-Inositol hexakisphosphate [cytosol] <-> Myo-Inositol hexakisphosphate [nucleus]

21. NAD transport  nuclear through pores
   NAD+ [nucleus] <-> NAD+ [cytosol]

22. Ammonia nuclear transport
   Ammonium [cytosol] <-> Ammonium [nucleus]

23. Phosphate nuclear transport via proton symport
   H+ [cytosol] + Phosphate [cytosol] <-> H+ [nucleus] + Phosphate [nucleus]

24. UMP nuclear transport
   UMP [cytosol] <-> UMP [nucleus]

25. Phosphatidyl 1D myo insoitol nuclear transport  yeast specific
   Phosphatidyl 1D myo inositol yeast specific [cytosol] <-> Phosphatidyl 1D myo inositol yeast specific [nucleus]

26. Phosphatidyl 1D myo 4 inositol nuclear transport  yeast specific
   Phosphatidyl 1D myo 4 inositol yeast specific [cytosol] <-> Phosphatidyl 1D myo 4 inositol yeast specific [nucleus]

27. Aspartate nuclear transport via proton symport
   L-Aspartate [cytosol] + H+ [cytosol] <-> L-Aspartate [nucleus] + H+ [nucleus]

28. L aspartate nuclear transport via diffusion
   L-Aspartate [nucleus] <-> L-Aspartate [cytosol]

Subsystem: Transport, Nuclear